Organism: Mus musculus
Source: TRRUST v2
Content: regulatory links found by sentence-based text mining and checked by hand

Repressed targets (1):
- Esm1 (endothelial cell-specific molecule 1): PMID 16764824

Transcription factor: Hhex (hematopoietically expressed homeobox)
